potassium oxonate (part 2 of 2)
Mus musculus, Comparative Toxicogenomics Database, MeSH C489337

- Stilbenes analog inhibits the reaction [potassium oxonate results in increased expression of UMOD protein] (PMID 22865646)
- Allopurinol inhibits the reaction [[Biological Products co-treated with potassium oxonate] results in increased activity of XDH protein] (PMID 34044073)
- baicalein inhibits the reaction [[Biological Products co-treated with potassium oxonate] results in increased activity of XDH protein] (PMID 34044073)
- baicalin inhibits the reaction [[Biological Products co-treated with potassium oxonate] results in increased activity of XDH protein] (PMID 34044073)
- [Biological Products co-treated with potassium oxonate] results in increased activity of XDH protein (PMID 34044073)

Effects on cell and tissue processes:
- Allopurinol promotes the reaction [[Hypoxanthine co-treated with potassium oxonate] results in increased collagen fibril organization], in Kidney (PMID 39222901)
- [Hypoxanthine co-treated with potassium oxonate] results in increased collagen fibril organization, in Kidney (PMID 39222901)
- salinomycin inhibits the reaction [[Hypoxanthine co-treated with potassium oxonate] results in increased collagen fibril organization], in Kidney (PMID 39222901)
- 4-hydroxystilbene inhibits the reaction [potassium oxonate results in decreased creatinine metabolic process], in Serum (PMID 22865646)
- Allopurinol inhibits the reaction [[Biological Products co-treated with potassium oxonate] results in decreased creatinine metabolic process], in Serum (PMID 34044073)
- Allopurinol inhibits the reaction [[[Biological Products co-treated with potassium oxonate] results in decreased creatinine metabolic process] which results in increased abundance of Creatinine], in Serum (PMID 34044073)
- Allopurinol inhibits the reaction [potassium oxonate affects creatinine metabolic process], in Serum (PMID 21909718)
- Allopurinol inhibits the reaction [potassium oxonate results in decreased creatinine metabolic process], in Serum (PMID 22865646)
- baicalein inhibits the reaction [[Biological Products co-treated with potassium oxonate] results in decreased creatinine metabolic process], in Serum (PMID 34044073)
- baicalein inhibits the reaction [[[Biological Products co-treated with potassium oxonate] results in decreased creatinine metabolic process] which results in increased abundance of Creatinine], in Serum (PMID 34044073)
- baicalin inhibits the reaction [[Biological Products co-treated with potassium oxonate] results in decreased creatinine metabolic process], in Serum (PMID 34044073)
- baicalin inhibits the reaction [[[Biological Products co-treated with potassium oxonate] results in decreased creatinine metabolic process] which results in increased abundance of Creatinine], in Serum (PMID 34044073)
- [Biological Products co-treated with potassium oxonate] results in decreased creatinine metabolic process, in Serum (PMID 34044073)
- [[Biological Products co-treated with potassium oxonate] results in decreased creatinine metabolic process] which results in increased abundance of Creatinine, in Serum (PMID 34044073)
- [Hypoxanthine co-treated with potassium oxonate] affects creatinine metabolic process, in Serum (PMID 39222901)
- [[Hypoxanthine co-treated with potassium oxonate] affects creatinine metabolic process] which results in increased abundance of Creatinine, in Serum (PMID 39222901)
- mulberroside A inhibits the reaction [potassium oxonate results in decreased creatinine metabolic process], in Serum (PMID 22865646)
- polydatin inhibits the reaction [potassium oxonate results in decreased creatinine metabolic process], in Serum (PMID 22865646)
- potassium oxonate affects creatinine metabolic process, in Serum (PMID 21909718)
- potassium oxonate results in decreased creatinine metabolic process, in Serum (PMID 22865646)
- Probenecid inhibits the reaction [potassium oxonate results in decreased creatinine metabolic process], in Serum (PMID 22865646)
- pterostilbene inhibits the reaction [potassium oxonate results in decreased creatinine metabolic process], in Serum (PMID 22865646)
- Quercetin inhibits the reaction [potassium oxonate affects creatinine metabolic process], in Serum (PMID 21909718)
- Resveratrol inhibits the reaction [potassium oxonate results in decreased creatinine metabolic process], in Serum (PMID 22865646)
- salinomycin inhibits the reaction [[[Hypoxanthine co-treated with potassium oxonate] affects creatinine metabolic process] which results in increased abundance of Creatinine], in Serum (PMID 39222901)
- Stilbenes analog inhibits the reaction [potassium oxonate results in decreased creatinine metabolic process], in Serum (PMID 22865646)
- [Hypoxanthine co-treated with potassium oxonate] affects glutathione metabolic process, in Serum (PMID 39222901)
- [Hypoxanthine co-treated with potassium oxonate] affects glutathione metabolic process, in Kidney (PMID 39222901)
- [[Hypoxanthine co-treated with potassium oxonate] affects glutathione metabolic process] which results in decreased abundance of Glutathione, in Serum (PMID 39222901)
- [[Hypoxanthine co-treated with potassium oxonate] affects glutathione metabolic process] which results in decreased abundance of Glutathione, in Kidney (PMID 39222901)
- salinomycin inhibits the reaction [[[Hypoxanthine co-treated with potassium oxonate] affects glutathione metabolic process] which results in decreased abundance of Glutathione], in Serum (PMID 39222901)
- salinomycin inhibits the reaction [[[Hypoxanthine co-treated with potassium oxonate] affects glutathione metabolic process] which results in decreased abundance of Glutathione], in Kidney (PMID 39222901)
- Allopurinol inhibits the reaction [[Biological Products co-treated with potassium oxonate] results in increased lipid oxidation], in Kidney (PMID 34044073)
- Allopurinol inhibits the reaction [[[Biological Products co-treated with potassium oxonate] results in increased lipid oxidation] which results in increased abundance of Malondialdehyde], in Kidney (PMID 34044073)
- baicalein inhibits the reaction [[Biological Products co-treated with potassium oxonate] results in increased lipid oxidation], in Kidney (PMID 34044073)
- baicalein inhibits the reaction [[[Biological Products co-treated with potassium oxonate] results in increased lipid oxidation] which results in increased abundance of Malondialdehyde], in Kidney (PMID 34044073)
- baicalin inhibits the reaction [[Biological Products co-treated with potassium oxonate] results in increased lipid oxidation], in Kidney (PMID 34044073)
- baicalin inhibits the reaction [[[Biological Products co-treated with potassium oxonate] results in increased lipid oxidation] which results in increased abundance of Malondialdehyde], in Kidney (PMID 34044073)
- [Biological Products co-treated with potassium oxonate] results in increased lipid oxidation, in Kidney (PMID 34044073)
- [[Biological Products co-treated with potassium oxonate] results in increased lipid oxidation] which results in increased abundance of Malondialdehyde, in Kidney (PMID 34044073)
- [Hypoxanthine co-treated with potassium oxonate] results in increased lipid oxidation, in Serum (PMID 39222901)
- [Hypoxanthine co-treated with potassium oxonate] results in increased lipid oxidation, in Kidney (PMID 39222901)
- [[Hypoxanthine co-treated with potassium oxonate] results in increased lipid oxidation] which results in increased abundance of Malondialdehyde, in Serum (PMID 39222901)
- [[Hypoxanthine co-treated with potassium oxonate] results in increased lipid oxidation] which results in increased abundance of Malondialdehyde, in Kidney (PMID 39222901)
- salinomycin inhibits the reaction [[[Hypoxanthine co-treated with potassium oxonate] results in increased lipid oxidation] which results in increased abundance of Malondialdehyde], in Serum (PMID 39222901)
- salinomycin inhibits the reaction [[[Hypoxanthine co-treated with potassium oxonate] results in increased lipid oxidation] which results in increased abundance of Malondialdehyde], in Kidney (PMID 39222901)
- Allopurinol inhibits the reaction [[Biological Products co-treated with potassium oxonate] results in increased negative regulation of superoxide dismutase activity], in Kidney (PMID 34044073)
- baicalein inhibits the reaction [[Biological Products co-treated with potassium oxonate] results in increased negative regulation of superoxide dismutase activity], in Kidney (PMID 34044073)
- baicalin inhibits the reaction [[Biological Products co-treated with potassium oxonate] results in increased negative regulation of superoxide dismutase activity], in Kidney (PMID 34044073)
- [Biological Products co-treated with potassium oxonate] results in increased negative regulation of superoxide dismutase activity, in Kidney (PMID 34044073)
- Allopurinol promotes the reaction [[Biological Products co-treated with potassium oxonate] results in increased positive regulation of cellular extravasation], in Kidney, Leukocytes (PMID 34044073)
- baicalein inhibits the reaction [[Biological Products co-treated with potassium oxonate] results in increased positive regulation of cellular extravasation], in Kidney, Leukocytes (PMID 34044073)
- baicalin inhibits the reaction [[Biological Products co-treated with potassium oxonate] results in increased positive regulation of cellular extravasation], in Kidney, Leukocytes (PMID 34044073)
- [Biological Products co-treated with potassium oxonate] results in increased positive regulation of cellular extravasation, in Kidney, Leukocytes (PMID 34044073)
- Allopurinol inhibits the reaction [[Biological Products co-treated with potassium oxonate] results in increased positive regulation of organ growth], in Kidney (PMID 34044073)
- baicalein inhibits the reaction [[Biological Products co-treated with potassium oxonate] results in increased positive regulation of organ growth], in Kidney (PMID 34044073)
- baicalein inhibits the reaction [[Biological Products co-treated with potassium oxonate] results in increased positive regulation of organ growth], in Liver (PMID 34044073)
- baicalin inhibits the reaction [[Biological Products co-treated with potassium oxonate] results in increased positive regulation of organ growth], in Kidney (PMID 34044073)
- baicalin inhibits the reaction [[Biological Products co-treated with potassium oxonate] results in increased positive regulation of organ growth], in Liver (PMID 34044073)
- [Biological Products co-treated with potassium oxonate] results in increased positive regulation of organ growth, in Kidney (PMID 34044073)
- [Biological Products co-treated with potassium oxonate] results in increased positive regulation of organ growth, in Liver (PMID 34044073)
- nuciferine inhibits the reaction [potassium oxonate results in increased production of molecular mediator involved in inflammatory response], in Kidney (PMID 25499818)
- potassium oxonate results in increased production of molecular mediator involved in inflammatory response, in Kidney (PMID 25499818)
- salinomycin promotes the reaction [[[[Hypoxanthine co-treated with potassium oxonate] affects urate metabolic process] which results in increased abundance of Uric Acid] which results in increased renal urate salt excretion], in Urine (PMID 39222901)
- [Hypoxanthine co-treated with potassium oxonate] results in increased short-chain fatty acid metabolic process, in Feces (PMID 39222901)
- [[Hypoxanthine co-treated with potassium oxonate] results in increased short-chain fatty acid metabolic process] which results in decreased abundance of Acetic Acid, in Feces (PMID 39222901)
- [[Hypoxanthine co-treated with potassium oxonate] results in increased short-chain fatty acid metabolic process] which results in decreased abundance of Butyric Acid, in Feces (PMID 39222901)
- [[Hypoxanthine co-treated with potassium oxonate] results in increased short-chain fatty acid metabolic process] which results in decreased abundance of isobutyric acid, in Feces (PMID 39222901)
- [[Hypoxanthine co-treated with potassium oxonate] results in increased short-chain fatty acid metabolic process] which results in decreased abundance of isovaleric acid, in Feces (PMID 39222901)
- [[Hypoxanthine co-treated with potassium oxonate] results in increased short-chain fatty acid metabolic process] which results in decreased abundance of n-pentanoic acid, in Feces (PMID 39222901)
- [[Hypoxanthine co-treated with potassium oxonate] results in increased short-chain fatty acid metabolic process] which results in decreased abundance of propionic acid, in Feces (PMID 39222901)
- salinomycin inhibits the reaction [[[Hypoxanthine co-treated with potassium oxonate] results in increased short-chain fatty acid metabolic process] which results in decreased abundance of Acetic Acid], in Feces (PMID 39222901)
- salinomycin inhibits the reaction [[[Hypoxanthine co-treated with potassium oxonate] results in increased short-chain fatty acid metabolic process] which results in decreased abundance of Butyric Acid], in Feces (PMID 39222901)
- salinomycin inhibits the reaction [[[Hypoxanthine co-treated with potassium oxonate] results in increased short-chain fatty acid metabolic process] which results in decreased abundance of isobutyric acid], in Feces (PMID 39222901)
- salinomycin inhibits the reaction [[[Hypoxanthine co-treated with potassium oxonate] results in increased short-chain fatty acid metabolic process] which results in decreased abundance of isovaleric acid], in Feces (PMID 39222901)
- salinomycin inhibits the reaction [[[Hypoxanthine co-treated with potassium oxonate] results in increased short-chain fatty acid metabolic process] which results in decreased abundance of n-pentanoic acid], in Feces (PMID 39222901)
- salinomycin inhibits the reaction [[[Hypoxanthine co-treated with potassium oxonate] results in increased short-chain fatty acid metabolic process] which results in decreased abundance of propionic acid], in Feces (PMID 39222901)
- Allopurinol inhibits the reaction [potassium oxonate results in increased urate biosynthetic process], in Serum (PMID 21909718)
- [Hypoxanthine co-treated with potassium oxonate] results in increased urate biosynthetic process, in Serum (PMID 33749747)
- potassium oxonate results in increased urate biosynthetic process, in Serum (PMID 21909718)
- Quercetin inhibits the reaction [potassium oxonate results in increased urate biosynthetic process], in Serum (PMID 21909718)
- 4-hydroxystilbene inhibits the reaction [potassium oxonate results in decreased urate catabolic process], in Serum (PMID 22865646)
- Allopurinol inhibits the reaction [potassium oxonate results in decreased urate catabolic process], in Serum (PMID 22865646)
- mulberroside A inhibits the reaction [potassium oxonate results in decreased urate catabolic process], in Serum (PMID 22865646)
- polydatin inhibits the reaction [potassium oxonate results in decreased urate catabolic process], in Serum (PMID 22865646)
- potassium oxonate results in decreased urate catabolic process, in Serum (PMID 22865646)
- Probenecid inhibits the reaction [potassium oxonate results in decreased urate catabolic process], in Serum (PMID 22865646)
- pterostilbene inhibits the reaction [potassium oxonate results in decreased urate catabolic process], in Serum (PMID 22865646)
- Resveratrol inhibits the reaction [potassium oxonate results in decreased urate catabolic process], in Serum (PMID 22865646)
- 4-hydroxystilbene inhibits the reaction [potassium oxonate results in decreased urate metabolic process], in Serum (PMID 22865646)
- Allopurinol inhibits the reaction [[Biological Products co-treated with potassium oxonate] results in decreased urate metabolic process], in Serum (PMID 34044073)
- Allopurinol inhibits the reaction [[Biological Products co-treated with potassium oxonate] results in decreased urate metabolic process], in Kidney Medulla (PMID 34044073)
- Allopurinol inhibits the reaction [[[Biological Products co-treated with potassium oxonate] results in decreased urate metabolic process] which results in increased abundance of Urea], in Serum (PMID 34044073)
- Allopurinol inhibits the reaction [[[Biological Products co-treated with potassium oxonate] results in decreased urate metabolic process] which results in increased abundance of Uric Acid], in Serum (PMID 34044073)
- Allopurinol inhibits the reaction [[[Biological Products co-treated with potassium oxonate] results in decreased urate metabolic process] which results in increased abundance of Uric Acid], in Kidney Medulla (PMID 34044073)
- Allopurinol inhibits the reaction [[[Hypoxanthine co-treated with potassium oxonate] affects urate metabolic process] which results in increased abundance of Uric Acid], in Urine (PMID 39222901)
- Allopurinol inhibits the reaction [[[Hypoxanthine co-treated with potassium oxonate] affects urate metabolic process] which results in increased abundance of Uric Acid], in Serum (PMID 39222901)
- Allopurinol inhibits the reaction [potassium oxonate results in decreased urate metabolic process], in Serum (PMID 22865646)
- baicalein inhibits the reaction [[Biological Products co-treated with potassium oxonate] results in decreased urate metabolic process], in Serum (PMID 34044073)
- baicalein inhibits the reaction [[Biological Products co-treated with potassium oxonate] results in decreased urate metabolic process], in Kidney Medulla (PMID 34044073)
- baicalein inhibits the reaction [[[Biological Products co-treated with potassium oxonate] results in decreased urate metabolic process] which results in increased abundance of Urea], in Serum (PMID 34044073)
- baicalein inhibits the reaction [[[Biological Products co-treated with potassium oxonate] results in decreased urate metabolic process] which results in increased abundance of Uric Acid], in Serum (PMID 34044073)
- baicalein inhibits the reaction [[[Biological Products co-treated with potassium oxonate] results in decreased urate metabolic process] which results in increased abundance of Uric Acid], in Kidney Medulla (PMID 34044073)
- baicalin inhibits the reaction [[Biological Products co-treated with potassium oxonate] results in decreased urate metabolic process], in Serum (PMID 34044073)
- baicalin inhibits the reaction [[Biological Products co-treated with potassium oxonate] results in decreased urate metabolic process], in Kidney Medulla (PMID 34044073)
- baicalin inhibits the reaction [[[Biological Products co-treated with potassium oxonate] results in decreased urate metabolic process] which results in increased abundance of Urea], in Serum (PMID 34044073)
- baicalin inhibits the reaction [[[Biological Products co-treated with potassium oxonate] results in decreased urate metabolic process] which results in increased abundance of Uric Acid], in Serum (PMID 34044073)
- baicalin inhibits the reaction [[[Biological Products co-treated with potassium oxonate] results in decreased urate metabolic process] which results in increased abundance of Uric Acid], in Kidney Medulla (PMID 34044073)
- [Biological Products co-treated with potassium oxonate] results in decreased urate metabolic process, in Serum (PMID 34044073)
- [Biological Products co-treated with potassium oxonate] results in decreased urate metabolic process, in Kidney Medulla (PMID 34044073)
- [[Biological Products co-treated with potassium oxonate] results in decreased urate metabolic process] which results in increased abundance of Urea, in Serum (PMID 34044073)
- [[Biological Products co-treated with potassium oxonate] results in decreased urate metabolic process] which results in increased abundance of Uric Acid, in Serum (PMID 34044073)
- [[Biological Products co-treated with potassium oxonate] results in decreased urate metabolic process] which results in increased abundance of Uric Acid, in Kidney Medulla (PMID 34044073)
- [Hypoxanthine co-treated with potassium oxonate] affects urate metabolic process, in Urine (PMID 39222901)
- [Hypoxanthine co-treated with potassium oxonate] affects urate metabolic process, in Serum (PMID 39222901)
- [[Hypoxanthine co-treated with potassium oxonate] affects urate metabolic process] which results in increased abundance of Uric Acid, in Urine (PMID 39222901)
- [[Hypoxanthine co-treated with potassium oxonate] affects urate metabolic process] which results in increased abundance of Uric Acid, in Serum (PMID 39222901)
- mulberroside A inhibits the reaction [potassium oxonate results in decreased urate metabolic process], in Serum (PMID 22865646)
- polydatin inhibits the reaction [potassium oxonate results in decreased urate metabolic process], in Serum (PMID 22865646)
- potassium oxonate results in decreased urate metabolic process, in Serum (PMID 22865646)
- Probenecid inhibits the reaction [potassium oxonate results in decreased urate metabolic process], in Serum (PMID 22865646)
- pterostilbene inhibits the reaction [potassium oxonate results in decreased urate metabolic process], in Serum (PMID 22865646)
- Resveratrol inhibits the reaction [potassium oxonate results in decreased urate metabolic process], in Serum (PMID 22865646)
- salinomycin inhibits the reaction [[[Hypoxanthine co-treated with potassium oxonate] affects urate metabolic process] which results in increased abundance of Uric Acid], in Serum (PMID 39222901)
- salinomycin promotes the reaction [[[Hypoxanthine co-treated with potassium oxonate] affects urate metabolic process] which results in increased abundance of Uric Acid], in Urine (PMID 39222901)
- Stilbenes analog inhibits the reaction [potassium oxonate results in decreased urate metabolic process], in Serum (PMID 22865646)
- Allopurinol inhibits the reaction [[Hypoxanthine co-treated with potassium oxonate] results in increased xanthine dehydrogenase activity], in Urine (PMID 39222901)
- [Hypoxanthine co-treated with potassium oxonate] results in increased xanthine dehydrogenase activity, in Urine (PMID 39222901)
- salinomycin inhibits the reaction [[Hypoxanthine co-treated with potassium oxonate] results in increased xanthine dehydrogenase activity], in Urine (PMID 39222901)
